CMP-3-deoxy-D-manno-octulosonate biosynthesis in Xanthomonas campestris pv. campestris (strain 8004)

Class: Nucleotide-sugar biosynthesis

Sub-pathway: CMP-3-deoxy-D-manno-octulosonate from 3-deoxy-D-manno-octulosonate and CTP
Step 1 of 1: 3-deoxy-manno-octulosonate cytidylyltransferase, gene kdsB (XC_1997), UniProt Q4UV63, EC 2.7.7.38
  3-deoxy-alpha-D-manno-oct-2-ulosonate + CTP = CMP-3-deoxy-beta-D-manno-octulosonate + diphosphate [RHEA:23448]
  Location: Cytoplasm
  Evidence for the pathway: by sequence model
